oxidized coenzyme F420-5 (cpd32539) in ModelSEED biochemistry

formula C44H50N8O27P, charge -7, mass 1152.882; SMILES C[C@H](OP(=O)([O-])OC[C@@H](O)[C@@H](O)[C@@H](O)Cn1c2nc(=O)[nH]c(=O)c-2cc2ccc(O)cc21)C(=O)N[C@@H](CCC(=O)N[C@@H](CCC(=O)N[C@@H](CCC(=O)N[C@@H](CCC(=O)N[C@@H](CCC(=O)[O-])C(=O)[O-])C(=O)[O-])C(=O)[O-])C(=O)[O-])C(=O)[O-]; InChIKey LYHNCPQSRSRNQH-ONRGAHKZSA-G

Synonyms: oxidized factor 420-5; oxidized factor F420-5

MetaCyc CPD-19653

Formed in:
- L-Glutamate + GTP + oxidized coenzyme F420-4 <=> Phosphate + GDP + H+ + oxidized coenzyme F420-5 (rxn59943)
Consumed in:
- L-Glutamate + GTP + oxidized coenzyme F420-5 <=> Phosphate + GDP + H+ + oxidized coenzyme F420-6 (rxn60717)